Module: Phosphate acetyltransferase-acetate kinase pathway, acetyl-CoA => acetate
KEGG module M00579
Class: Pathway modules > Energy metabolism > Carbon fixation

Reaction steps:
1) Acetyl-CoA => Acetyl phosphate. Acetyl-CoA + Orthophosphate <=> CoA + Acetyl phosphate (R00230, EC 2.3.1.8); catalysed by phosphate acetyltransferase (pta, K00625), phosphate acetyltransferase (pta, K13788), putative phosphotransacetylase (K15024). Genes: E. coli pta.
2) Acetyl phosphate => Acetate. ATP + Acetate <=> ADP + Acetyl phosphate (R00315, EC 2.7.2.1, 2.7.2.15); catalysed by acetate kinase (ackA, K00925). Genes: E. coli ackA.

Required orthologs, block by block:
1) phosphate acetyltransferase (pta, K00625) or phosphate acetyltransferase (pta, K13788) or putative phosphotransacetylase (K15024)
2) acetate kinase (ackA, K00925)

Logical definition:
(K00625,K13788,K15024) K00925

Organisms with the complete set:
- 6479 genomes: Bacteria 6437, Archaea 28, Other 14
- Including Escherichia coli K-12 MG1655, Bacillus subtilis subsp. subtilis 168

Pathways:
- Taurine and hypotaurine metabolism (map00430)
- Pyruvate metabolism (map00620)
- Carbon fixation pathways in prokaryotes (map00720)
- Metabolic pathways (map01100)
- Microbial metabolism in diverse environments (map01120)
- Carbon metabolism (map01200)

References:
- Wolfe AJ. The acetate switch. Microbiol Mol Biol Rev 69:12-50 (2005) doi:10.1128/MMBR.69.1.12-50.2005
